TRIO: innate immunity interactions
Curated in InnateDB. Organism: Homo sapiens.

- TRIO physically interacts with CHUK (physical interaction). anti tag coimmunoprecipitation, kidney cell line, PMID 17292329